Ozone (part 29 of 46)
Homo sapiens, Comparative Toxicogenomics Database, MeSH D010126

- [Air Pollutants results in increased abundance of Ozone] which affects the expression of PPFIA1 mRNA (PMID 35430440)
- [Volatile Organic Compounds co-treated with Ozone] results in increased oxidation of PPFIA1 mRNA (PMID 32699268)
- [Acrolein co-treated with methacrylaldehyde co-treated with alpha-pinene co-treated with Ozone] results in decreased expression of PPFIBP1 mRNA (PMID 32699268)
- [Air Pollutants results in increased abundance of [Acrolein co-treated with methacrylaldehyde co-treated with alpha-pinene co-treated with Ozone]] which results in decreased expression of PPFIBP1 mRNA (PMID 32699268)
- [Volatile Organic Compounds co-treated with Ozone] results in decreased expression of PPFIBP1 mRNA (PMID 32699268)
- [Acrolein co-treated with methacrylaldehyde co-treated with alpha-pinene co-treated with Ozone] results in increased oxidation of PPHLN1 mRNA (PMID 32699268)
- [Air Pollutants results in increased abundance of [Acrolein co-treated with methacrylaldehyde co-treated with alpha-pinene co-treated with Ozone]] which results in increased oxidation of PPHLN1 mRNA (PMID 32699268)
- [Volatile Organic Compounds co-treated with Ozone] results in increased oxidation of PPHLN1 mRNA (PMID 32699268)
- [Air Pollutants results in increased abundance of Ozone] which affects the expression of PPID mRNA (PMID 35430440)
- [Air Pollutants results in increased abundance of Ozone] which affects the expression of PPIE mRNA (PMID 35430440)
- [Acrolein co-treated with methacrylaldehyde co-treated with alpha-pinene co-treated with Ozone] results in increased oxidation of PPIL1 mRNA (PMID 32699268)
- [Air Pollutants results in increased abundance of [Acrolein co-treated with methacrylaldehyde co-treated with alpha-pinene co-treated with Ozone]] which results in increased oxidation of PPIL1 mRNA (PMID 32699268)
- [Volatile Organic Compounds co-treated with Ozone] results in increased oxidation of PPIL1 mRNA (PMID 32699268)
- [Acrolein co-treated with methacrylaldehyde co-treated with alpha-pinene co-treated with Ozone] results in increased expression of PPIL2 mRNA (PMID 32699268)
- [Air Pollutants results in increased abundance of [Acrolein co-treated with methacrylaldehyde co-treated with alpha-pinene co-treated with Ozone]] which results in increased expression of PPIL2 mRNA (PMID 32699268)
- [Volatile Organic Compounds co-treated with Ozone] results in increased expression of PPIL2 mRNA (PMID 32699268)
- [Acrolein co-treated with methacrylaldehyde co-treated with alpha-pinene co-treated with Ozone] results in decreased expression of and results in increased oxidation of PPIP5K1 mRNA (PMID 32699268)
- [Air Pollutants results in increased abundance of [Acrolein co-treated with methacrylaldehyde co-treated with alpha-pinene co-treated with Ozone]] which results in decreased expression of and results in increased oxidation of PPIP5K1 mRNA (PMID 32699268)
- [Volatile Organic Compounds co-treated with Ozone] results in decreased expression of and results in increased oxidation of PPIP5K1 mRNA (PMID 32699268)
- [Acrolein co-treated with methacrylaldehyde co-treated with alpha-pinene co-treated with Ozone] results in increased oxidation of PPL mRNA (PMID 32699268)
- [Air Pollutants results in increased abundance of [Acrolein co-treated with methacrylaldehyde co-treated with alpha-pinene co-treated with Ozone]] which results in increased oxidation of PPL mRNA (PMID 32699268)
- [Volatile Organic Compounds co-treated with Ozone] results in increased oxidation of PPL mRNA (PMID 32699268)
- [Air Pollutants results in increased abundance of Ozone] which affects the expression of PPM1A mRNA (PMID 35430440)
- [Acrolein co-treated with methacrylaldehyde co-treated with alpha-pinene co-treated with Ozone] results in increased oxidation of PPM1B mRNA (PMID 32699268)
- [Air Pollutants results in increased abundance of [Acrolein co-treated with methacrylaldehyde co-treated with alpha-pinene co-treated with Ozone]] which results in increased oxidation of PPM1B mRNA (PMID 32699268)
- [Volatile Organic Compounds co-treated with Ozone] results in increased oxidation of PPM1B mRNA (PMID 32699268)
- [Air Pollutants results in increased abundance of Ozone] which affects the expression of PPM1F mRNA (PMID 35430440)
- [Air Pollutants results in increased abundance of Ozone] which affects the expression of PPP1R12B mRNA (PMID 35430440)
- [Air Pollutants results in increased abundance of Ozone] which affects the expression of PPP1R12C mRNA (PMID 35430440)
- [Air Pollutants results in increased abundance of Ozone] which affects the expression of PPP1R13B mRNA (PMID 35430440)
- [Air Pollutants results in increased abundance of Ozone] which affects the expression of PPP1R15A mRNA (PMID 35430440)
- [Air Pollutants results in increased abundance of Ozone] which affects the expression of PPP1R15B mRNA (PMID 35430440)
- [Acrolein co-treated with methacrylaldehyde co-treated with alpha-pinene co-treated with Ozone] results in increased oxidation of PPP1R16A mRNA (PMID 32699268)
- [Acrolein co-treated with methacrylaldehyde co-treated with Ozone] results in increased oxidation of PPP1R16A mRNA (PMID 32845096)
- [Air Pollutants results in increased abundance of [Acrolein co-treated with methacrylaldehyde co-treated with alpha-pinene co-treated with Ozone]] which results in increased oxidation of PPP1R16A mRNA (PMID 32699268)
- [Volatile Organic Compounds co-treated with Ozone] results in increased oxidation of PPP1R16A mRNA (PMID 32699268)
- [Air Pollutants results in increased abundance of Ozone] which affects the expression of PPP1R35 mRNA (PMID 35430440)
- [Air Pollutants results in increased abundance of Ozone] which affects the expression of PPP1R3E mRNA (PMID 35430440)
- [Acrolein co-treated with methacrylaldehyde co-treated with alpha-pinene co-treated with Ozone] results in increased expression of PPP1R9A mRNA (PMID 32699268)
- [Air Pollutants results in increased abundance of [Acrolein co-treated with methacrylaldehyde co-treated with alpha-pinene co-treated with Ozone]] which results in increased expression of PPP1R9A mRNA (PMID 32699268)
- [Volatile Organic Compounds co-treated with Ozone] results in increased expression of PPP1R9A mRNA (PMID 32699268)
- [Air Pollutants results in increased abundance of Ozone] which affects the expression of PPP1R9B mRNA (PMID 35430440)
- [Air Pollutants results in increased abundance of Ozone] which affects the expression of PPP2R2D mRNA (PMID 35430440)
- [Air Pollutants results in increased abundance of Ozone] which affects the expression of PPP2R3B mRNA (PMID 35430440)
- [Air Pollutants results in increased abundance of Ozone] which affects the expression of PPP2R5E mRNA (PMID 35430440)
- [Acrolein co-treated with methacrylaldehyde co-treated with alpha-pinene co-treated with Ozone] results in increased oxidation of PPP3CA mRNA (PMID 32699268)
- [Air Pollutants results in increased abundance of [Acrolein co-treated with methacrylaldehyde co-treated with alpha-pinene co-treated with Ozone]] which results in increased oxidation of PPP3CA mRNA (PMID 32699268)
- [Air Pollutants results in increased abundance of Ozone] which affects the expression of PPP3CA mRNA (PMID 35430440)
- [Volatile Organic Compounds co-treated with Ozone] results in increased oxidation of PPP3CA mRNA (PMID 32699268)
- [Acrolein co-treated with methacrylaldehyde co-treated with alpha-pinene co-treated with Ozone] results in increased expression of PPP4C mRNA (PMID 32699268)
- [Air Pollutants results in increased abundance of [Acrolein co-treated with methacrylaldehyde co-treated with alpha-pinene co-treated with Ozone]] which results in increased expression of PPP4C mRNA (PMID 32699268)
- [Air Pollutants results in increased abundance of Ozone] which affects the expression of PPP4C mRNA (PMID 35430440)
- [Volatile Organic Compounds co-treated with Ozone] results in increased expression of PPP4C mRNA (PMID 32699268)
- [Acrolein co-treated with methacrylaldehyde co-treated with alpha-pinene co-treated with Ozone] results in increased oxidation of PPP4R1 mRNA (PMID 32699268)
- [Air Pollutants results in increased abundance of [Acrolein co-treated with methacrylaldehyde co-treated with alpha-pinene co-treated with Ozone]] which results in increased oxidation of PPP4R1 mRNA (PMID 32699268)
- [Volatile Organic Compounds co-treated with Ozone] results in increased oxidation of PPP4R1 mRNA (PMID 32699268)
- [Air Pollutants results in increased abundance of Ozone] which affects the expression of PPP4R3A mRNA (PMID 35430440)
- [Acrolein co-treated with methacrylaldehyde co-treated with alpha-pinene co-treated with Ozone] results in increased oxidation of PPP4R3B mRNA (PMID 32699268)
- [Air Pollutants results in increased abundance of [Acrolein co-treated with methacrylaldehyde co-treated with alpha-pinene co-treated with Ozone]] which results in increased oxidation of PPP4R3B mRNA (PMID 32699268)
- [Volatile Organic Compounds co-treated with Ozone] results in increased oxidation of PPP4R3B mRNA (PMID 32699268)
- [Acrolein co-treated with methacrylaldehyde co-treated with alpha-pinene co-treated with Ozone] results in increased oxidation of PPP6R1 mRNA (PMID 32699268)
- [Air Pollutants results in increased abundance of [Acrolein co-treated with methacrylaldehyde co-treated with alpha-pinene co-treated with Ozone]] which results in increased oxidation of PPP6R1 mRNA (PMID 32699268)
- [Volatile Organic Compounds co-treated with Ozone] results in increased oxidation of PPP6R1 mRNA (PMID 32699268)
- [Air Pollutants results in increased abundance of Ozone] which affects the expression of PPP6R2 mRNA (PMID 35430440)
- [Acrolein co-treated with methacrylaldehyde co-treated with alpha-pinene co-treated with Ozone] results in increased oxidation of PPP6R3 mRNA (PMID 32699268)
- [Air Pollutants results in increased abundance of [Acrolein co-treated with methacrylaldehyde co-treated with alpha-pinene co-treated with Ozone]] which results in increased oxidation of PPP6R3 mRNA (PMID 32699268)
- [Volatile Organic Compounds co-treated with Ozone] results in increased oxidation of PPP6R3 mRNA (PMID 32699268)
- [Acrolein co-treated with methacrylaldehyde co-treated with alpha-pinene co-treated with Ozone] results in decreased expression of and results in increased oxidation of PPT1 mRNA (PMID 32699268)
- [Acrolein co-treated with methacrylaldehyde co-treated with Ozone] results in increased oxidation of PPT1 mRNA (PMID 32845096)
- [Air Pollutants results in increased abundance of [Acrolein co-treated with methacrylaldehyde co-treated with alpha-pinene co-treated with Ozone]] which results in decreased expression of and results in increased oxidation of PPT1 mRNA (PMID 32699268)
- [Air Pollutants results in increased abundance of Ozone] which affects the expression of PPT1 mRNA (PMID 35430440)
- [Volatile Organic Compounds co-treated with Ozone] results in decreased expression of and results in increased oxidation of PPT1 mRNA (PMID 32699268)
- [Air Pollutants results in increased abundance of Ozone] which affects the expression of PPTC7 mRNA (PMID 35430440)
- [Air Pollutants results in increased abundance of Ozone] which affects the expression of PRAF2 mRNA (PMID 35430440)
- [Air Pollutants results in increased abundance of Ozone] which affects the expression of PRAM1 mRNA (PMID 35430440)
- [Ozone results in increased abundance of Soot metabolite] which results in increased expression of PRCP mRNA (PMID 28410501)
- [Acrolein co-treated with methacrylaldehyde co-treated with Ozone] results in increased expression of PRDM10 mRNA (PMID 32845096)
- [Acrolein co-treated with methacrylaldehyde co-treated with alpha-pinene co-treated with Ozone] results in increased expression of PRDM15 mRNA (PMID 32699268)
- [Acrolein co-treated with methacrylaldehyde co-treated with Ozone] results in increased expression of PRDM15 mRNA (PMID 32845096)
- [Air Pollutants results in increased abundance of [Acrolein co-treated with methacrylaldehyde co-treated with alpha-pinene co-treated with Ozone]] which results in increased expression of PRDM15 mRNA (PMID 32699268)
- [Volatile Organic Compounds co-treated with Ozone] results in increased expression of PRDM15 mRNA (PMID 32699268)
- [Acrolein co-treated with methacrylaldehyde co-treated with alpha-pinene co-treated with Ozone] results in increased expression of PRDM2 mRNA (PMID 32699268)
- [Acrolein co-treated with methacrylaldehyde co-treated with Ozone] results in increased expression of PRDM2 mRNA (PMID 32845096)
- [Air Pollutants results in increased abundance of [Acrolein co-treated with methacrylaldehyde co-treated with alpha-pinene co-treated with Ozone]] which results in increased expression of PRDM2 mRNA (PMID 32699268)
- [Air Pollutants results in increased abundance of Ozone] which affects the expression of PRDM2 mRNA (PMID 35430440)
- [Volatile Organic Compounds co-treated with Ozone] results in increased expression of PRDM2 mRNA (PMID 32699268)
- [Acrolein co-treated with methacrylaldehyde co-treated with alpha-pinene co-treated with Ozone] results in increased expression of PREB mRNA (PMID 32699268)
- [Air Pollutants results in increased abundance of [Acrolein co-treated with methacrylaldehyde co-treated with alpha-pinene co-treated with Ozone]] which results in increased expression of PREB mRNA (PMID 32699268)
- [Air Pollutants results in increased abundance of Ozone] which affects the expression of PREB mRNA (PMID 35430440)
- [Volatile Organic Compounds co-treated with Ozone] results in increased expression of PREB mRNA (PMID 32699268)
- [Acrolein co-treated with methacrylaldehyde co-treated with alpha-pinene co-treated with Ozone] results in increased expression of PREPL mRNA (PMID 32699268)
- [Air Pollutants results in increased abundance of [Acrolein co-treated with methacrylaldehyde co-treated with alpha-pinene co-treated with Ozone]] which results in increased expression of PREPL mRNA (PMID 32699268)
- [Volatile Organic Compounds co-treated with Ozone] results in increased expression of PREPL mRNA (PMID 32699268)
- [Air Pollutants results in increased abundance of Ozone] which affects the expression of PREX1 mRNA (PMID 35430440)
- [Aripiprazole co-treated with Ozone] results in increased expression of PRG2 mRNA (PMID 31476115)
- [Acrolein co-treated with methacrylaldehyde co-treated with alpha-pinene co-treated with Ozone] results in decreased expression of PRICKLE1 mRNA (PMID 32699268)
- [Acrolein co-treated with methacrylaldehyde co-treated with Ozone] results in increased expression of PRICKLE1 mRNA (PMID 32845096)
- [Air Pollutants results in increased abundance of [Acrolein co-treated with methacrylaldehyde co-treated with alpha-pinene co-treated with Ozone]] which results in decreased expression of PRICKLE1 mRNA (PMID 32699268)
- [Volatile Organic Compounds co-treated with Ozone] results in decreased expression of PRICKLE1 mRNA (PMID 32699268)
- [[Ozone results in increased oxidation of dimethylselenide] which results in increased expression of PRICKLE2-AS1 mRNA] which results in increased expression of PRICKLE2 mRNA (PMID 33656867)
- [[Ozone results in increased oxidation of dimethylselenide] which results in increased expression of PRICKLE2-AS3 mRNA] which results in increased expression of PRICKLE2 mRNA (PMID 33656867)
- [Ozone results in increased oxidation of dimethylselenide] which results in increased expression of PRICKLE2-AS1 mRNA (PMID 33656867)
- [Ozone results in increased oxidation of dimethylselenide] which results in increased expression of PRICKLE2-AS3 mRNA (PMID 33656867)
- [Air Pollutants results in increased abundance of Ozone] which affects the expression of PRICKLE4 mRNA (PMID 35430440)
- [Air Pollutants results in increased abundance of Ozone] which affects the expression of PRIM1 mRNA (PMID 35430440)
- [Acrolein co-treated with methacrylaldehyde co-treated with alpha-pinene co-treated with Ozone] results in increased oxidation of PRKAB1 mRNA (PMID 32699268)
- [Air Pollutants results in increased abundance of [Acrolein co-treated with methacrylaldehyde co-treated with alpha-pinene co-treated with Ozone]] which results in increased oxidation of PRKAB1 mRNA (PMID 32699268)
- [Volatile Organic Compounds co-treated with Ozone] results in increased oxidation of PRKAB1 mRNA (PMID 32699268)
- [Air Pollutants results in increased abundance of Ozone] which affects the expression of PRKACA mRNA (PMID 35430440)
- [Acrolein co-treated with methacrylaldehyde co-treated with alpha-pinene co-treated with Ozone] results in increased expression of PRKAG1 mRNA (PMID 32699268)
- [Air Pollutants results in increased abundance of [Acrolein co-treated with methacrylaldehyde co-treated with alpha-pinene co-treated with Ozone]] which results in increased expression of PRKAG1 mRNA (PMID 32699268)
- [Volatile Organic Compounds co-treated with Ozone] results in increased expression of PRKAG1 mRNA (PMID 32699268)
- [Ozone results in increased abundance of Soot metabolite] which results in increased expression of PRKAG3 mRNA (PMID 28410501)
- [Acrolein co-treated with methacrylaldehyde co-treated with alpha-pinene co-treated with Ozone] results in decreased expression of and results in increased oxidation of PRKAR1A mRNA (PMID 32699268)
- [Air Pollutants results in increased abundance of [Acrolein co-treated with methacrylaldehyde co-treated with alpha-pinene co-treated with Ozone]] which results in decreased expression of and results in increased oxidation of PRKAR1A mRNA (PMID 32699268)
- [Volatile Organic Compounds co-treated with Ozone] results in decreased expression of and results in increased oxidation of PRKAR1A mRNA (PMID 32699268)
- [Acrolein co-treated with methacrylaldehyde co-treated with alpha-pinene co-treated with Ozone] results in increased oxidation of PRKAR2A mRNA (PMID 32699268)
- [Air Pollutants results in increased abundance of [Acrolein co-treated with methacrylaldehyde co-treated with alpha-pinene co-treated with Ozone]] which results in increased oxidation of PRKAR2A mRNA (PMID 32699268)
- [Volatile Organic Compounds co-treated with Ozone] results in increased oxidation of PRKAR2A mRNA (PMID 32699268)
- [Air Pollutants results in increased abundance of Ozone] which affects the expression of PRKCB mRNA (PMID 35430440)
- [Air Pollutants results in increased abundance of Ozone] which results in increased expression of PRKCB mRNA (PMID 26035830)
- [Aripiprazole co-treated with Ozone] results in increased expression of PRKCD mRNA (PMID 31476115)
- [Acrolein co-treated with methacrylaldehyde co-treated with alpha-pinene co-treated with Ozone] results in increased expression of PRKCSH mRNA (PMID 32699268)
- [Air Pollutants results in increased abundance of [Acrolein co-treated with methacrylaldehyde co-treated with alpha-pinene co-treated with Ozone]] which results in increased expression of PRKCSH mRNA (PMID 32699268)
- [Volatile Organic Compounds co-treated with Ozone] results in increased expression of PRKCSH mRNA (PMID 32699268)
- [Air Pollutants results in increased abundance of Ozone] which affects the expression of PRKD2 mRNA (PMID 35430440)
- [Acrolein co-treated with methacrylaldehyde co-treated with alpha-pinene co-treated with Ozone] results in increased oxidation of PRKDC mRNA (PMID 32699268)
- [Air Pollutants results in increased abundance of [Acrolein co-treated with methacrylaldehyde co-treated with alpha-pinene co-treated with Ozone]] which results in increased oxidation of PRKDC mRNA (PMID 32699268)
- [Volatile Organic Compounds co-treated with Ozone] results in increased oxidation of PRKDC mRNA (PMID 32699268)
- [Acrolein co-treated with methacrylaldehyde co-treated with alpha-pinene co-treated with Ozone] results in increased oxidation of PRMT5 mRNA (PMID 32699268)
- [Air Pollutants results in increased abundance of [Acrolein co-treated with methacrylaldehyde co-treated with alpha-pinene co-treated with Ozone]] which results in increased oxidation of PRMT5 mRNA (PMID 32699268)
- [Volatile Organic Compounds co-treated with Ozone] results in increased oxidation of PRMT5 mRNA (PMID 32699268)
- [Air Pollutants results in increased abundance of Ozone] which affects the expression of PRNP mRNA (PMID 35430440)
- [Acrolein co-treated with methacrylaldehyde co-treated with alpha-pinene co-treated with Ozone] results in increased oxidation of PROCR mRNA (PMID 32699268)
- [Air Pollutants results in increased abundance of [Acrolein co-treated with methacrylaldehyde co-treated with alpha-pinene co-treated with Ozone]] which results in increased oxidation of PROCR mRNA (PMID 32699268)
- [Volatile Organic Compounds co-treated with Ozone] results in increased oxidation of PROCR mRNA (PMID 32699268)
- [Acrolein co-treated with methacrylaldehyde co-treated with alpha-pinene co-treated with Ozone] results in increased oxidation of PRORP mRNA (PMID 32699268)
- [Air Pollutants results in increased abundance of [Acrolein co-treated with methacrylaldehyde co-treated with alpha-pinene co-treated with Ozone]] which results in increased oxidation of PRORP mRNA (PMID 32699268)
- [Volatile Organic Compounds co-treated with Ozone] results in increased oxidation of PRORP mRNA (PMID 32699268)
- [Acrolein co-treated with methacrylaldehyde co-treated with alpha-pinene co-treated with Ozone] results in increased oxidation of PROS1 mRNA (PMID 32699268)
- [Air Pollutants results in increased abundance of [Acrolein co-treated with methacrylaldehyde co-treated with alpha-pinene co-treated with Ozone]] which results in increased oxidation of PROS1 mRNA (PMID 32699268)
- [Volatile Organic Compounds co-treated with Ozone] results in increased oxidation of PROS1 mRNA (PMID 32699268)
- [Acrolein co-treated with methacrylaldehyde co-treated with alpha-pinene co-treated with Ozone] results in increased expression of PROSER2 mRNA (PMID 32699268)
- [Air Pollutants results in increased abundance of [Acrolein co-treated with methacrylaldehyde co-treated with alpha-pinene co-treated with Ozone]] which results in increased expression of PROSER2 mRNA (PMID 32699268)
- [Volatile Organic Compounds co-treated with Ozone] results in increased expression of PROSER2 mRNA (PMID 32699268)
- [Air Pollutants results in increased abundance of Ozone] which affects the expression of PRPF18 mRNA (PMID 35430440)
- [Acrolein co-treated with methacrylaldehyde co-treated with alpha-pinene co-treated with Ozone] results in increased oxidation of PRPF39 mRNA (PMID 32699268)
- [Air Pollutants results in increased abundance of [Acrolein co-treated with methacrylaldehyde co-treated with alpha-pinene co-treated with Ozone]] which results in increased oxidation of PRPF39 mRNA (PMID 32699268)
- [Volatile Organic Compounds co-treated with Ozone] results in increased oxidation of PRPF39 mRNA (PMID 32699268)
- [Air Pollutants results in increased abundance of Ozone] which affects the expression of PRPS1 mRNA (PMID 35430440)
- [Acrolein co-treated with methacrylaldehyde co-treated with alpha-pinene co-treated with Ozone] results in increased oxidation of PRPS2 mRNA (PMID 32699268)
- [Air Pollutants results in increased abundance of [Acrolein co-treated with methacrylaldehyde co-treated with alpha-pinene co-treated with Ozone]] which results in increased oxidation of PRPS2 mRNA (PMID 32699268)
- [Volatile Organic Compounds co-treated with Ozone] results in increased oxidation of PRPS2 mRNA (PMID 32699268)
- [Acrolein co-treated with methacrylaldehyde co-treated with alpha-pinene co-treated with Ozone] results in increased oxidation of PRPSAP1 mRNA (PMID 32699268)
- [Air Pollutants results in increased abundance of [Acrolein co-treated with methacrylaldehyde co-treated with alpha-pinene co-treated with Ozone]] which results in increased oxidation of PRPSAP1 mRNA (PMID 32699268)
- [Volatile Organic Compounds co-treated with Ozone] results in increased oxidation of PRPSAP1 mRNA (PMID 32699268)
- [Air Pollutants results in increased abundance of Ozone] which affects the expression of PRPSAP2 mRNA (PMID 35430440)
- [Acrolein co-treated with methacrylaldehyde co-treated with Ozone] results in increased expression of PRR12 mRNA (PMID 32845096)
- [Acrolein co-treated with methacrylaldehyde co-treated with alpha-pinene co-treated with Ozone] results in decreased expression of and results in increased oxidation of PRR13 mRNA (PMID 32699268)
- [Acrolein co-treated with methacrylaldehyde co-treated with Ozone] results in decreased expression of PRR13 mRNA (PMID 32845096)
- [Air Pollutants results in increased abundance of [Acrolein co-treated with methacrylaldehyde co-treated with alpha-pinene co-treated with Ozone]] which results in decreased expression of and results in increased oxidation of PRR13 mRNA (PMID 32699268)
- [Volatile Organic Compounds co-treated with Ozone] results in decreased expression of and results in increased oxidation of PRR13 mRNA (PMID 32699268)
- [Air Pollutants results in increased abundance of Ozone] which affects the expression of PRR14 mRNA (PMID 35430440)
- [Air Pollutants results in increased abundance of Ozone] which affects the expression of PRR3 mRNA (PMID 35430440)
- [Acrolein co-treated with methacrylaldehyde co-treated with alpha-pinene co-treated with Ozone] results in increased expression of and results in increased oxidation of PRR5L mRNA (PMID 32699268)
- [Air Pollutants results in increased abundance of [Acrolein co-treated with methacrylaldehyde co-treated with alpha-pinene co-treated with Ozone]] which results in increased expression of and results in increased oxidation of PRR5L mRNA (PMID 32699268)
- [Volatile Organic Compounds co-treated with Ozone] results in increased expression of and results in increased oxidation of PRR5L mRNA (PMID 32699268)
- [Air Pollutants results in increased abundance of Ozone] which affects the expression of PRR7 mRNA (PMID 35430440)
- [Air Pollutants results in increased abundance of Ozone] which affects the expression of PRRC2A mRNA (PMID 35430440)
- [Acrolein co-treated with methacrylaldehyde co-treated with alpha-pinene co-treated with Ozone] results in increased oxidation of PRRC2C mRNA (PMID 32699268)
- [Acrolein co-treated with methacrylaldehyde co-treated with Ozone] results in increased oxidation of PRRC2C mRNA (PMID 32845096)
- [Air Pollutants results in increased abundance of [Acrolein co-treated with methacrylaldehyde co-treated with alpha-pinene co-treated with Ozone]] which results in increased oxidation of PRRC2C mRNA (PMID 32699268)
- [Volatile Organic Compounds co-treated with Ozone] results in increased oxidation of PRRC2C mRNA (PMID 32699268)
- [Air Pollutants results in increased abundance of Ozone] which affects the expression of PRSS33 mRNA (PMID 35430440)
- [Air Pollutants results in increased abundance of Ozone] which affects the methylation of PRSS41 gene (PMID 35835166)
- [Acrolein co-treated with methacrylaldehyde co-treated with alpha-pinene co-treated with Ozone] results in increased oxidation of PRXL2A mRNA (PMID 32699268)
- [Air Pollutants results in increased abundance of [Acrolein co-treated with methacrylaldehyde co-treated with alpha-pinene co-treated with Ozone]] which results in increased oxidation of PRXL2A mRNA (PMID 32699268)
- [Volatile Organic Compounds co-treated with Ozone] results in increased oxidation of PRXL2A mRNA (PMID 32699268)
- [Acrolein co-treated with methacrylaldehyde co-treated with alpha-pinene co-treated with Ozone] results in decreased expression of and results in increased oxidation of PRXL2B mRNA (PMID 32699268)
- [Air Pollutants results in increased abundance of [Acrolein co-treated with methacrylaldehyde co-treated with alpha-pinene co-treated with Ozone]] which results in decreased expression of and results in increased oxidation of PRXL2B mRNA (PMID 32699268)
- [Volatile Organic Compounds co-treated with Ozone] results in decreased expression of and results in increased oxidation of PRXL2B mRNA (PMID 32699268)
- [Air Pollutants results in increased abundance of Ozone] which affects the expression of PSMA2 mRNA (PMID 35430440)
- [Acrolein co-treated with methacrylaldehyde co-treated with alpha-pinene co-treated with Ozone] results in increased oxidation of PSMA3 mRNA (PMID 32699268)
- [Acrolein co-treated with methacrylaldehyde co-treated with Ozone] results in increased oxidation of PSMA3 mRNA (PMID 32845096)
- [Air Pollutants results in increased abundance of [Acrolein co-treated with methacrylaldehyde co-treated with alpha-pinene co-treated with Ozone]] which results in increased oxidation of PSMA3 mRNA (PMID 32699268)
- [Volatile Organic Compounds co-treated with Ozone] results in increased oxidation of PSMA3 mRNA (PMID 32699268)
- [Air Pollutants results in increased abundance of Ozone] which affects the expression of PSMA4 mRNA (PMID 35430440)
- [Acrolein co-treated with methacrylaldehyde co-treated with alpha-pinene co-treated with Ozone] results in increased oxidation of PSMA5 mRNA (PMID 32699268)
- [Acrolein co-treated with methacrylaldehyde co-treated with Ozone] results in increased oxidation of PSMA5 mRNA (PMID 32845096)
- [Air Pollutants results in increased abundance of [Acrolein co-treated with methacrylaldehyde co-treated with alpha-pinene co-treated with Ozone]] which results in increased oxidation of PSMA5 mRNA (PMID 32699268)
- [Volatile Organic Compounds co-treated with Ozone] results in increased oxidation of PSMA5 mRNA (PMID 32699268)
- [Air Pollutants results in increased abundance of Ozone] which affects the expression of PSMA6 mRNA (PMID 35430440)
- [Acrolein co-treated with methacrylaldehyde co-treated with alpha-pinene co-treated with Ozone] results in increased expression of PSMA7 mRNA (PMID 32699268)
- [Air Pollutants results in increased abundance of [Acrolein co-treated with methacrylaldehyde co-treated with alpha-pinene co-treated with Ozone]] which results in increased expression of PSMA7 mRNA (PMID 32699268)
